7-cyano-7-deazaguanine biosynthesis in Rickettsia conorii (strain ATCC VR-613 / Malish 7)

Class: Purine metabolism

Member: 7-cyano-7-deazaguanine synthase, gene queC (RC1070), UniProt Q92GQ2, EC 6.3.4.20
  7-carboxy-7-carbaguanine + NH4(+) + 2 ATP => 7-cyano-7-carbaguanine + 2 AMP + 2 diphosphate + 2 H(+) [RHEA:27982]
  7-carboxy-7-carbaguanine + ATP + H(+) => 7-carboxyadenylyl-7-carbaguanine + diphosphate [RHEA:85175]
  7-carboxyadenylyl-7-carbaguanine + NH4(+) => 7-amido-7-carbaguanine + AMP + 2 H(+) [RHEA:85179]
  7-amido-7-carbaguanine + ATP => 7-iminomethyladenylyl-7-carbaguanine + diphosphate [RHEA:85183]
  7-iminomethyladenylyl-7-carbaguanine => 7-cyano-7-carbaguanine + AMP + H(+) [RHEA:85187]
  Cofactors: Zn(2+)
  Evidence for the pathway: by sequence model
Member: 6-carboxy-5,6,7,8-tetrahydropterin synthase, gene queD (RC0225), UniProt Q92J44, EC 4.1.2.50
  7,8-dihydroneopterin 3'-triphosphate + H2O => 6-carboxy-5,6,7,8-tetrahydropterin + triphosphate + acetaldehyde + 2 H(+) [RHEA:27966]
  Cofactors: Zn(2+)
  Evidence for the pathway: by similarity
